CTP biosynthesis via de novo pathway in Rhodopseudomonas palustris (strain BisB18)

Class: Pyrimidine metabolism

Sub-pathway: UDP from UMP (UMPK route)
Step 1 of 1: Uridylate kinase, gene pyrH (RPC_2438), UniProt Q215E7, EC 2.7.4.22
  UMP + ATP = UDP + ADP [RHEA:24400]
  Regulation: Inhibited by UTP.
  Location: Cytoplasm
  Function: Catalyzes the reversible phosphorylation of UMP to UDP.
  Evidence for the pathway: by sequence model

Sub-pathway: CTP from UDP
Step 2 of 2: CTP synthase, gene pyrG (RPC_2473), UniProt Q215B2, EC 6.3.4.2
  UTP + L-glutamine + ATP + H2O = CTP + L-glutamate + ADP + phosphate + 2 H(+) [RHEA:26426]
  L-glutamine + H2O = L-glutamate + NH4(+) [RHEA:15889]
  UTP + NH4(+) + ATP = CTP + ADP + phosphate + 2 H(+) [RHEA:16597]
  Regulation: Allosterically activated by GTP, when glutamine is the substrate; GTP has no effect on the reaction when ammonia is the substrate. The allosteric effector GTP functions by stabilizing the protein conformation that binds the tetrahedral intermediate(s) formed during glutamine hydrolysis. Inhibited by the product CTP, via allosteric rather than competitive inhibition.
  Evidence for the pathway: by sequence model
